Enzyme class EC 1.1.7.-: Oxidoreductases > Acting on the CH-OH group of donors > With an iron-sulfur protein as acceptor

Members:

- EC 1.1.7.1: 4-hydroxybenzoyl-CoA reductase. oxidized 2[4Fe-4S]-[ferredoxin] + benzoyl-CoA + H2O = 4-hydroxybenzoyl-CoA + reduced 2[4Fe-4S]-[ferredoxin] + 2 H(+)
